Ortholog: N-citrylornithine/rhizoferrin synthase
KEGG ortholog K28702
Symbol: fslA, figA
EC: 6.3.2.-

## Pathways
Biosynthesis of various siderophores (map00975)
Metabolic pathways (map01100)
Biosynthesis of secondary metabolites (map01110)

## Modules
Rhizoferrin biosynthesis, ornithine + citrate => rhizoferrin (M01057)
